Ubiquinone biosynthesis in Sodalis glossinidius (strain morsitans)

Class: Cofactor biosynthesis

Member: 4-hydroxybenzoate octaprenyltransferase, gene ubiA (SG2143), UniProt Q2NR07, EC 2.5.1.39
  all-trans-octaprenyl diphosphate + 4-hydroxybenzoate = 4-hydroxy-3-(all-trans-octaprenyl)benzoate + diphosphate [RHEA:27782]
  Cofactors: Mg(2+)
  Location: Cell inner membrane; Multi-pass membrane protein
  Evidence for the pathway: by sequence model
Member: Chorismate pyruvate-lyase, gene ubiC (SG2144), UniProt Q2NR06, EC 4.1.3.40
  chorismate = 4-hydroxybenzoate + pyruvate [RHEA:16505]
  Location: Cytoplasm
  Evidence for the pathway: by sequence model
Member: 3-octaprenyl-4-hydroxybenzoate carboxy-lyase, gene ubiD (SG0116), UniProt Q2NWT4, EC 4.1.1.98
  a 4-hydroxy-3-(all-trans-polyprenyl)benzoate + H(+) = a 2-(all-trans-polyprenyl)phenol + CO2 [RHEA:41680]
  Cofactors: prenylated FMN, Mn(2+)
  Location: Cell membrane; Peripheral membrane protein
  Evidence for the pathway: by sequence model
Member: Ubiquinone biosynthesis O-methyltransferase, gene ubiG (SG1583), UniProt Q2NSL7, EC 2.1.1.222, 2.1.1.64
  a 3-demethylubiquinol + S-adenosyl-L-methionine = a ubiquinol + S-adenosyl-L-homocysteine + H(+) [RHEA:44380]
  a 3-(all-trans-polyprenyl)benzene-1,2-diol + S-adenosyl-L-methionine = a 2-methoxy-6-(all-trans-polyprenyl)phenol + S-adenosyl-L-homocysteine + H(+) [RHEA:31411]
  Function: O-methyltransferase that catalyzes the 2 O-methylation steps in the ubiquinone biosynthetic pathway.
  Evidence for the pathway: by sequence model
Regulator: Probable protein kinase UbiB, gene ubiB (SG0111), UniProt Q2NWT9, EC 2.7.-.-
  Location: Cell inner membrane; Multi-pass membrane protein
  Function: Is probably a protein kinase regulator of UbiI activity which is involved in aerobic coenzyme Q (ubiquinone) biosynthesis.
